MNXR158906: ((3R)-3-Hydroxybutanoyl-[acyl-carrier-protein] hydro-lyase

Reaction: Trans Oct 2 enoyl acp (MNXM1091738) + H2O (WATER) = R-3-Hydroxyoctanoyl-acyl-carrier protein (MNXM1091812)
Not balanced or not checked.
Compounds:
- Trans Oct 2 enoyl acp (MNXM1091738; biggM:2toceACP)
- H2O (WATER; mnx:WATER), H2O, charge 0, SMILES [H]O[H]
- R-3-Hydroxyoctanoyl-acyl-carrier protein (MNXM1091812; biggM:3hocACP)

The same reaction in each source database:
- BiGG HOCHL3m (((3R)-3-Hydroxybutanoyl-[acyl-carrier-protein] hydro-lyase): H2O H2O + Trans Oct 2 enoyl acp C8H13OX = R-3-Hydroxyoctanoyl-acyl-carrier protein
